Possible Homo sapiens genes, matched automatically to the figure's text: SLC31A1, SLC11A2, SLC7A11, GAPDH, MELK, FDX1, LIAS, PDK1, AARS1, AARS2, METTL16, ATP7A, ATP7B, CTNNB1, TCF4

Caption: Cancer-related pathways in cuproptosis. a Cuproptosis induction in tumor suppression. The tumor suppressor p53 inhibits glucose uptake and glycolysis, shifting metabolism towards the TCA cycle and oxidative phosphorylation, which sensitizes cells to cuproptosis. It also suppresses NADPH production by inhibiting G6PD and the pentose phosphate pathway, resulting in decreased GSH levels. Intratumoral copper enhances METTL16-K229 lactylation and activity through its interaction with AARS1 or AARS2, leading to increased FDX1 expression and cuproptosis induction. Additionally, the metabolite 4-OI alkylates cysteine residues in GAPDH, inhibiting its activity and suppressing aerobic glycolysis, thereby further promoting cuproptosis. b Cuproptosis evasion in tumor progression and therapeutic resistance. Increased MELK expression in tumors activates the PI3K/mTOR signaling pathway, leading to elevated DLAT expression and stabilized mitochondrial function, which enhances resistance to cuproptosis. Additionally, copper binds to PDK1, activating the downstream AKT-GSK3β-β-catenin pathway and promoting CSC characteristics. CSCs demonstrate heightened resistance to cuproptosis, as the β-catenin/TCF4 transcription complex binds to the ATP7B promoter, facilitating copper expulsion. Created by BioRender. Abbreviations: TCA tricarboxylic acid cycle, NADPH nicotinamide adenine dinucleotide phosphate, G6PD glucose-6-phosphate dehydrogenase, GSH glutathione, METTL16 methyltransferase-like 16, 4-OI 4-octyl itaconate, GAPDH glyceraldehyde-3-phosphate dehydrogenase, MELK maternal embryonic leucine zipper kinase. CSC cancer stem cell
Paper: The molecular mechanism and therapeutic landscape of copper and cuproptosis in cancer. Ziyu Guo, et al. Signal Transduct Target Ther. 2025;10(NA). PMC12062509, F7
Pathway figure: Cancer-related pathways in cuproptosis
